CRH
Organism: Homo sapiens

Complexes listed under this subunit:
1. CRH x2, CRHR1 x2 [PDB; PDB:3ehu, PDB:3eht]
2. CRH [Guide2Pharma; PMID 7692441, 7477349, 11123370, 8612563, 9851694, 9326293]